Type: synthetic organic

Targets:
chymotrypsin C [CTRC] (inhibitor, inhibition; pKi 7.5; human; PMID 34494428)
coagulation factor XI [F11] (inhibitor, inhibition; pKi 10.0; human; PMID 34494428)
kallikrein B1 [KLKB1] (inhibitor, inhibition; pKi 7.4; human; PMID 34494428)

Ligand: milvexian